Ortholog: antibiotic transport system permease protein
KEGG ortholog K09686
Symbol: ABC-2.AB.P

Pathways:
* ABC transporters

Functional classification:
* KEGG pathway modules > Structural complex > Environmental information processing > ABC-2 type and other transport systems > M00248  Putative antibiotic transport system
* Transporters > ABC Transporters, Prokaryotic Type > ABC-2 type and other transporters > Putative antibiotic ABC transporter

References:
* Braibant M et al. The ATP binding cassette (ABC) transport systems of Mycobacterium tuberculosis. FEMS Microbiol Rev 24:449-67 (2000)
* Mendez C and Salas JA. The role of ABC transporters in antibiotic-producing organisms: drug secretion and resistance mechanisms. Res Microbiol 152:341-50 (2001)
* Quentin Y et al. Inventory, assembly and analysis of Bacillus subtilis ABC transport systems. J Mol Biol 287:467-84 (1999)
